# References for The Ganoderma Triterpenoid (GT) Family (TC 1.D.123)

Chang, W.T., Z.H. Gao, Y.C. Lo, and S.N. Wu. (2019). Evidence for Effective Inhibitory Actions on Hyperpolarization-Activated Cation Current Caused by Triterpenoids, the Main Active Constitutents of Spores. Molecules 24:.